Reaction class: C1c-C4a:O2a-*:O1a+R-O4a+R
KEGG reaction class RC02129 (atom-type changes at the reaction centre, the different atoms and the matched atoms)

Substrate-product pairs
  Aldehyde / 1-Hydroxyalkyl-sn-glycerol

Reactions
  1-Hydroxyalkyl-sn-glycerol <=> Aldehyde + Glycerol (R08372)
